Raloxifene Hydrochloride
Mesocricetus auratus, Comparative Toxicogenomics Database, MeSH D020849

Interactions in context:
- Raloxifene Hydrochloride inhibits the reaction [Estradiol results in decreased activity of LPO protein] (PMID 16469299)
